Regulatory cross-talk between the estrogen receptor alpha and MTA family members
Role of MTA1 in Cancer Progression and Metastasis. Nirmalya Sen, et al. Cancer Metastasis Rev. ;33(4):879-889. PMC4245458, F2

Regulatory cross-talk between the estrogen receptor alpha and MTA family members. A, Inhibition of ER-signaling by MTA1 and MTA1s through distinct mechanisms. B, E2-MTA3 pathway promotes EMT. C, Opposing expression patterns of MTA proteins in during cancer progression in a murine model. See text for details.

Text mining of the figure suggests these Homo sapiens genes: GRB2, MTA1, MTA3, CDH1, MTA2
